Feist2006_methanogenesis_OptiPyruvate (BioModels MODEL5662425708): Reactions with no subsystem (part 3 of 3)
Organism: Methanosarcina barkeri
602 reactions.

reaction | equation | compartment | EC | gene rule | PMID
6-deoxy-5-ketofructose 1-phosphate reductase | 6-deoxy-5-ketofructose 1-phosphate + H+ + Nicotinamide adenine dinucleotide - reduced <-> 6-deoxy-5-ketomannitol 1-phosphate + Nicotinamide adenine dinucleotide | cytosol | - | - | -
glycerol-1-phosphate dehydrogenase NAD | Dihydroxyacetone phosphate + H+ + Nicotinamide adenine dinucleotide - reduced <-> Glycerol 1-phosphate + Nicotinamide adenine dinucleotide | cytosol | - | - | -
D-Fructose 1-phosphate D-glyceraldehyde-3-phosphate-lyase | D-Fructose 1-phosphate <-> Dihydroxyacetone phosphate + D-Glyceraldehyde | cytosol | 4.1.2.13 | - | -
Hydroxymethylglutaryl CoA synthase ir | Acetoacetyl-CoA + Acetyl-CoA + H2O -> Coenzyme A + H+ + Hydroxymethylglutaryl-CoA | cytosol | - | - | -
Hydroxymethylglutaryl CoA reductase ir | 2 H+ + Hydroxymethylglutaryl-CoA + 2 Nicotinamide adenine dinucleotide phosphate - reduced -> Coenzyme A + R -Mevalonate + 2 Nicotinamide adenine dinucleotide phosphate | cytosol | - | - | -
mevalonate kinase atp | ATP + R -Mevalonate -> R -5-Phosphomevalonate + ADP + H+ | cytosol | 2.7.1.36 | - | -
phosphomevalonate kinase | R -5-Phosphomevalonate + ATP -> R -5-Diphosphomevalonate + ADP | cytosol | 2.7.4.2 | - | -
diphosphomevalonate decarboxylase 2 | R -5-Diphosphomevalonate + H+ -> CO2 + methyl-3-hydroxyl diphosphate | cytosol | - | - | -
dimethylallyltranstransferase 3-hydroxy | Isopentenyl diphosphate + methyl-3-hydroxyl diphosphate -> 3-hydroxy-geranyl diphsophate + Diphosphate | cytosol | - | - | -
geranyltranstransferase 3-hydroxy | 3-hydroxy-geranyl diphsophate + Isopentenyl diphosphate -> 3-hydroxy-farnesyl diphosphate + Diphosphate | cytosol | - | - | -
farnesyltranstransferase 3-hyroxy | 3-hydroxy-farnesyl diphosphate + Isopentenyl diphosphate -> 3-hydroxy-geranylgeranyl diphosphate + Diphosphate | cytosol | - | - | -
diphosphomevalonate decarboxylase | R -5-Diphosphomevalonate + ATP -> ADP + CO2 + Isopentenyl diphosphate + Phosphate | cytosol | 4.1.1.33 | - | -
acetyl-CoA C-acetyltransferase | 2 Acetyl-CoA -> Acetoacetyl-CoA + Coenzyme A | cytosol | - | - | -
7 8-didemethyl-8-hydroxy-5-deazariboflavin synthetase | 3- 4-Hydroxyphenyl pyruvate + 4- 1-D-Ribitylamino -5-aminouracil + H2O + 2 Nicotinamide adenine dinucleotide phosphate -> 7 8-didemethyl-8-hydroxy-5-deazariboflavin + 2 H+ + 2 Nicotinamide adenine dinucleotide phosphate - reduced + Ammonium + Oxalate | cytosol | - | - | -
LPPG:Fo 2-phospho-L-lactate transferase | 7 8-didemethyl-8-hydroxy-5-deazariboflavin + lactyl- 2 -diphospho- 5 -guanosine -> coenzyme ferredoxin 420-0 + GMP + H+ | cytosol | 2.7.8.28 | - | -
oxalate decarboxylase | H+ + Oxalate -> CO2 + Formate | cytosol | 4.1.1.2 | - | -
formate dehydrogenase | Formate + Nicotinamide adenine dinucleotide -> CO2 + Nicotinamide adenine dinucleotide - reduced | cytosol | 1.2.1.2 | - | -
Nicotinate-nucleotide 5-hydroxybenzimidazole phosphoribosyltransferase | 5-hydroxybenzimidazole + Nicotinate D-ribonucleotide -> N1- 5-Phospho-alpha-D-ribosyl -5-hydroxybenzimidazole + H+ + Nicotinate | cytosol | - | - | -
alpha-ribazole 5-phosphate phosphatase | N1- 5-Phospho-alpha-D-ribosyl -5-hydroxybenzimidazole + H2O -> Phosphate + N1- alpha-D-ribosyl -5-hydroxybenzimidazole | cytosol | - | - | -
NAPRTase rev | H+ + Nicotinate + 5-Phospho-alpha-D-ribose 1-diphosphate <-> Nicotinate D-ribonucleotide + Diphosphate | cytosol | - | - | -
hypoxanthine phosphoribosyltransferase Hypoxanthine | Hypoxanthine + 5-Phospho-alpha-D-ribose 1-diphosphate -> IMP + Diphosphate | cytosol | 2.4.2.8 | - | -
IMP dehydrogenase | H2O + IMP + Nicotinamide adenine dinucleotide -> H+ + Nicotinamide adenine dinucleotide - reduced + Xanthosine 5 -phosphate | cytosol | 1.1.1.205 | - | -
ATP phosphoribosyltransferase | ATP + 5-Phospho-alpha-D-ribose 1-diphosphate -> Diphosphate + 1- 5-Phosphoribosyl -ATP | cytosol | 2.4.2.17 | - | -
phosphoribosyl-ATP pyrophosphatase | H2O + 1- 5-Phosphoribosyl -ATP -> H+ + Diphosphate + 1- 5-Phosphoribosyl -AMP | cytosol | 3.6.1.31 | - | -
phosphoribosyl-AMP cyclohydrolase | H2O + 1- 5-Phosphoribosyl -AMP -> 1- 5-Phosphoribosyl -5- 5-phosphoribosylamino methylideneamino imidazole-4-carboxamide | cytosol | 3.5.4.19 | - | -
1- 5-phosphoribosyl -5- 5-phosphoribosylamino methylideneamino imidazole-4-carboxamide isomerase irreversible | 1- 5-Phosphoribosyl -5- 5-phosphoribosylamino methylideneamino imidazole-4-carboxamide -> 5- 5-phospho-1-deoxyribulos-1-ylamino methylideneamino -1- 5-phosphoribosyl imidazole-4-carboxamide | cytosol | - | - | -
phosphoribosylpyrophosphate phosphatase | H2O + 5-Phospho-alpha-D-ribose 1-diphosphate -> H+ + Phosphate + D-Ribose 1 5-bisphosphate | cytosol | 3.6.1 | - | -
ribose 1 5-bisphosphate isomerase | D-Ribose 1 5-bisphosphate -> D-Ribulose 1 5-bisphosphate | cytosol | 5.3.1.29 | - | -
ribulose-bisphosphate carboxylase | CO2 + H2O + D-Ribulose 1 5-bisphosphate -> 2 3-Phospho-D-glycerate + 2 H+ | cytosol | 4.1.1.39 | - | -
phosphoglycerate kinase | 3-Phospho-D-glycerate + ATP <-> 3-Phospho-D-glyceroyl phosphate + ADP | cytosol | 2.7.2.3 | - | -
glyceraldehyde-3-phosphate dehydrogenase | 3-Phospho-D-glyceroyl phosphate + H+ + Nicotinamide adenine dinucleotide - reduced -> Glyceraldehyde 3-phosphate + Nicotinamide adenine dinucleotide + Phosphate | cytosol | 1.2.1.12, 1.2.1.59 | - | -
glyceraldehyde-3-phosphate dehydrogenase NAD P + phosphorylating | 3-Phospho-D-glyceroyl phosphate + H+ + Nicotinamide adenine dinucleotide phosphate - reduced -> Glyceraldehyde 3-phosphate + Nicotinamide adenine dinucleotide phosphate + Phosphate | cytosol | - | - | -
_acylphosphatase | 3-Phospho-D-glyceroyl phosphate + H2O -> 3-Phospho-D-glycerate + H+ + Phosphate | cytosol | 3.6.1.7 | - | -
phosphoglycerate mutase | D-Glycerate 2-phosphate <-> 3-Phospho-D-glycerate | cytosol | 5.4.2.1, 5.4.2.11, 5.4.2.12 | - | -
phosphoglycerate dehydrogenase | 3-Phospho-D-glycerate + Nicotinamide adenine dinucleotide -> 3-Phosphohydroxypyruvate + H+ + Nicotinamide adenine dinucleotide - reduced | cytosol | 1.1.1.95 | - | -
phosphoribosylpyrophosphate synthetase | ATP + alpha-D-Ribose 5-phosphate <-> AMP + H+ + 5-Phospho-alpha-D-ribose 1-diphosphate | cytosol | 2.7.6.1 | - | -
guanine phosphoribosyltransferase | Guanine + 5-Phospho-alpha-D-ribose 1-diphosphate -> GMP + Diphosphate | cytosol | 2.4.2.22, 2.4.2.7, 2.4.2.8 | - | -
adenine phosphoribosyltransferase | Adenine + 5-Phospho-alpha-D-ribose 1-diphosphate -> AMP + Diphosphate | cytosol | 2.4.2.7, 2.4.2.8 | - | -
beta-ribofuranosylaminobenzene 5 -phosphate synthase | 4-Aminobenzoate + H+ + 5-Phospho-alpha-D-ribose 1-diphosphate -> 4- B-D-ribofuranosyl aminobenzene 5 -phosphate + CO2 + Diphosphate | cytosol | - | - | -
7 8 dihydropteroate synthase methanopterin | 6-hydroxymethyl-dihydropterin pyrophosphate + 4- B-D-ribofuranosyl aminobenzene 5 -phosphate -> 7 8-dihydropterin-6-ylmethyl-4- B-D-ribofuranosyl aminobenzene 5 -phosphate + Diphosphate | cytosol | - | - | -
prephenate dehydrogenase | Nicotinamide adenine dinucleotide + Prephenate -> 3- 4-Hydroxyphenyl pyruvate + CO2 + Nicotinamide adenine dinucleotide - reduced | cytosol | 1.3.1.12 | - | -
thiazole phosphate synthesis | ATP + L-Cysteine + 1-deoxy-D-xylulose 5-phosphate + L-Tyrosine -> 4-Hydroxy-benzyl alcohol + 4-Methyl-5- 2-phosphoethyl -thiazole + L-Alanine + AMP + CO2 + H+ + H2O + Diphosphate | cytosol | - | - | -
Alanyl-tRNA synthetase | L-Alanine + ATP + tRNA Ala -> L-Alanyl-tRNA Ala + AMP + Diphosphate | cytosol | 6.1.1.7 | - | -
Cysteine Desulfhydrase | L-Cysteine + H2O -> Hydrogen sulfide + Ammonium + Pyruvate | cytosol | 4.4.1.1, 4.4.1.28, 4.4.1.8 | - | -
Cysteinyl-tRNA synthetase | ATP + L-Cysteine + tRNA Cys -> AMP + L-Cysteinyl-tRNA Cys + Diphosphate | cytosol | 6.1.1.15, 6.1.1.16 | - | -
Trans-aconitate methyltransferase | trans-Aconitate + S-Adenosyl-L-methionine -> E-3-carboxy-2-pentenedioate 6-methyl ester + S-Adenosyl-L-homocysteine | cytosol | 2.1.1.144 | - | -
precorrin-2 C20-methyltransferase | S-Adenosyl-L-methionine + cobalt-precorrin 2 -> S-Adenosyl-L-homocysteine + cobalt-precorrin 3 + H+ | cytosol | 2.1.1.151 | - | -
precorrin-3B C17-methyltransferase | S-Adenosyl-L-methionine + cobalt-precorrin 3 -> S-Adenosyl-L-homocysteine + cobalt-precorrin 4 | cytosol | 2.1.1.131 | - | -
precorrin-4 C11-methyltransferase | S-Adenosyl-L-methionine + cobalt-precorrin 4 -> S-Adenosyl-L-homocysteine + cobalt-precorrin 5 + H+ | cytosol | 2.1.1.133 | - | -
precorrin-5 C1-methyltransferase | S-Adenosyl-L-methionine + cobalt-precorrin 5 + H2O -> Acetaldehyde + S-Adenosyl-L-homocysteine + cobalt-precorrin 6 + H+ | cytosol | 2.1.1.- | - | -
precorrin-6A reductase | cobalt-precorrin 6 + H+ + Nicotinamide adenine dinucleotide phosphate - reduced -> cobalt-dihydro-precorrin 6 + Nicotinamide adenine dinucleotide phosphate | cytosol | 1.3.1.54 | - | -
precorrin-6Y C5 15-methyltransferase decarboxylating | 2 S-Adenosyl-L-methionine + cobalt-dihydro-precorrin 6 -> 2 S-Adenosyl-L-homocysteine + CO2 + cobalt-precorrin 8 + H+ | cytosol | 2.1.1.132 | - | -
precorrin-8X methylmutase | cobalt-precorrin 8 <-> Cobyrinate | cytosol | 5.4.99.60 | - | -
diphthine synthase | S-Adenosyl-L-methionine + 2- 3-Carboxy-3-aminopropyl -L-histidine -> S-Adenosyl-L-homocysteine + 2- 3-Carboxy-3- methylammonio propyl -L-histidine + H+ | cytosol | 2.1.1.98 | - | -
methionine g-lyase | H2O + L-Methionine -> 2-Oxobutanoate + Methanethiol + Ammonium | cytosol | 4.4.1.11 | - | -
Methionyl-tRNA synthetase | ATP + L-Methionine + tRNA Met -> AMP + L-Methionyl-tRNA Met + Diphosphate | cytosol | 6.1.1.10 | - | -
sirohydrochlorin cobaltochelatase | Co2+ + dihydrosirohydrochlorin -> cobalt-precorrin 2 + 3 H+ | cytosol | 4.99.1.3 | - | -
sirohydrochlorin dehydrogenase NAD | dihydrosirohydrochlorin + Nicotinamide adenine dinucleotide -> H+ + Nicotinamide adenine dinucleotide - reduced + sirohydrochlorin | cytosol | 1.3.1.76 | - | -
sirohydrochlorin ferrochetalase | Fe2+ + sirohydrochlorin -> 3 H+ + Siroheme | cytosol | 4.99.1.4 | - | -
L-Alanine exchange | L-Alanine -> | extracellular | - | - | -
nucleoside-diphosphate kinase ATP:GDP | ATP + GDP <-> ADP + GTP | cytosol | 2.7.4.6 | - | -
nucleoside-diphosphate kinase ATP:UDP | ATP + UDP <-> ADP + UTP | cytosol | 2.7.4.6 | - | -
UTP-glucose-1-phosphate uridylyltransferase irreversible | D-Glucose 1-phosphate + H+ + UTP -> Diphosphate + UDPglucose | cytosol | 2.7.7.64, 2.7.7.9 | - | -
glycogen synthase UDPGlc | UDPglucose -> glycogen + H+ + UDP | cytosol | - | - | -
glycogen phosphorylase | glycogen + Phosphate -> D-Glucose 1-phosphate | cytosol | - | - | -
_phosphoglucomutase | D-Glucose 1-phosphate <-> D-Glucose 6-phosphate | cytosol | 5.4.2.2, 5.4.2.5, 5.4.2.8 | - | -
myo-Inositol-1-phosphate synthase | D-Glucose 6-phosphate -> 1D-myo-Inositol 1-phosphate | cytosol | 5.5.1.4 | - | -
myo-inositol 1-phosphatase | H2O + 1D-myo-Inositol 1-phosphate -> myo-Inositol + Phosphate | cytosol | 3.1.3.25 | - | -
inositol 2-dehydrogenase | myo-Inositol + Nicotinamide adenine dinucleotide -> 2-Inosose + H+ + Nicotinamide adenine dinucleotide - reduced | cytosol | 1.1.1.18 | - | -
glucan 1 4-alpha-glucosidase | glycogen + H2O -> D-Glucose | cytosol | - | - | -
ADP-specific glucokinase | ADP + D-Glucose -> AMP + D-Glucose 6-phosphate + H+ | cytosol | - | - | -
UDPglucose 6-dehydrogenase | H2O + 2 Nicotinamide adenine dinucleotide + UDPglucose <-> 3 H+ + 2 Nicotinamide adenine dinucleotide - reduced + UDP-D-glucuronate | cytosol | - | - | -
UDPglucose 4-epimerase | UDPglucose <-> UDPgalactose | cytosol | 5.1.3.2 | - | -
galactose-1-phosphate uridylyltransferase | alpha-D-Galactose 1-phosphate + H+ + UTP <-> Diphosphate + UDPgalactose | cytosol | 2.7.7.10, 2.7.7.64 | - | -
nucleoside-triphosphatase UTP | H2O + UTP -> H+ + Phosphate + UDP | cytosol | 3.1.3.2, 3.6.1.15, 3.6.1.39 | - | -
CTP synthase NH3 | ATP + Ammonium + UTP -> ADP + CTP + 2 H+ + Phosphate | cytosol | 6.3.4.2 | - | -
aldehyde dehydrogenase formaldehyde NAD | Formaldehyde + H2O + Nicotinamide adenine dinucleotide -> Formate + 2 H+ + Nicotinamide adenine dinucleotide - reduced | cytosol | 1.2.1.46 | - | -
HCO3 equilibration reaction | CO2 + H2O <-> H+ + Bicarbonate | cytosol | 4.2.1.1 | - | -
Phenylacetic acid exchange | Phenylacetic acid -> | extracellular | - | - | -
_phosphomannomutase | D-Mannose 1-phosphate <-> D-Mannose 6-phosphate | cytosol | 5.4.2.8 | - | -
monomethylamine exchange | monomethylamine -> | extracellular | - | - | -
5 -methylthioadenosine phosphorylase | 5-Methylthioadenosine + Phosphate -> 5-Methylthio-5-deoxy-D-ribose 1-phosphate + Adenine | cytosol | 2.4.2.28 | - | -
adenine deaminase | Adenine + H+ + H2O -> Hypoxanthine + Ammonium | cytosol | 3.5.4.2 | - | -
Mg-protoporphyrin IX magnesium-lyase | ATP + H2O + magnesium + Protoporphyrin <-> ADP + 3 H+ + Magnesium protoporphyrin + Phosphate | cytosol | 6.6.1.1 | - | -
N2 exchange | nitrogen <-> | extracellular | - | - | -
Thiamin exchange | Thiamin -> | extracellular | - | - | -
Nicotinate exchange | Nicotinate <-> | extracellular | - | - | -
Methane exchange | methane -> | extracellular | - | - | -
Methanethiol exchange | Methanethiol -> | extracellular | - | - | -
Leucyl-tRNA synthetase | ATP + L-Leucine + tRNA Leu -> AMP + L-Leucyl-tRNA Leu + Diphosphate | cytosol | 6.1.1.4 | - | -
6-pyruvoyltetrahydropterin synthase | 2-Amino-4-hydroxy-6- erythro-1 2 3-trihydroxypropyl dihydropteridine triphosphate -> 6-Pyruvoyl-5 6 7 8-tetrahydropterin + Inorganic triphosphate | cytosol | 4.2.3.12 | - | -
Mg exchange | magnesium -> | extracellular | - | - | -
_ribokinase | ATP + D-Ribose -> ADP + H+ + alpha-D-Ribose 5-phosphate | cytosol | 2.7.1.15 | - | -
ribose-5-phosphate isomerase | alpha-D-Ribose 5-phosphate <-> D-Ribulose 5-phosphate | cytosol | 5.3.1.6 | - | -
ribulose 5-phosphate 3-epimerase | D-Ribulose 5-phosphate <-> D-Xylulose 5-phosphate | cytosol | 5.1.3.1 | - | -
3 4-Dihydroxy-2-butanone-4-phosphate synthase | D-Ribulose 5-phosphate -> 3 4-dihydroxy-2-butanone 4-phosphate + Formate + H+ | cytosol | 4.1.99.12 | - | -
riboflavin synthase | 4- 1-D-Ribitylamino -5-aminouracil + 3 4-dihydroxy-2-butanone 4-phosphate -> 6 7-Dimethyl-8- 1-D-ribityl lumazine + 2 H2O + Phosphate | cytosol | 2.5.1.78, 2.5.1.9 | - | -
riboflavin synthase | 2 6 7-Dimethyl-8- 1-D-ribityl lumazine -> 4- 1-D-Ribitylamino -5-aminouracil + Riboflavin | cytosol | 2.5.1.9 | - | -
5-hydroxybenzimidazole synthase | Riboflavin -> 5-hydroxybenzimidazole + unknown riboflavin degradation product | cytosol | - | - | -
yUMP synthetase | alpha-D-Ribose 5-phosphate + Uracil <-> H2O + Pseudouridine 5 -phosphate | cytosol | - | - | -
H2 exchange | H2 -> | extracellular | - | - | -
atrazine chlorohydrolase | Atrazine + H2O -> Chloride + H+ + Hydroxyatrazine | cytosol | 3.8.1.8 | - | -
Fe2+ exchange | Fe2+ -> | extracellular | - | - | -
Ethanolamine exchange | Ethanolamine -> | extracellular | - | - | -
hydroxyethylthiazole kinase | 4-Methyl-5- 2-hydroxyethyl -thiazole + ATP -> 4-Methyl-5- 2-phosphoethyl -thiazole + ADP + H+ | cytosol | 2.7.1.50 | - | -
6-aminohexanoate-dimer hydrolase | N- 6-Aminohexanoyl -6-aminohexanoate + H2O -> 2 6-Aminohexanoate | cytosol | 3.5.1.46 | - | -
4-Hydroxyphenylacetate exchange | 4-Hydroxyphenylacetate -> | extracellular | - | - | -
Dimethyl sulfide exchange | Dimethyl sulfide -> | extracellular | - | - | -
Phosphate exchange | Phosphate <-> | extracellular | - | - | -
nicotinamide-nucleotide adenylyltransferase | ATP + H+ + NMN -> Nicotinamide adenine dinucleotide + Diphosphate | cytosol | 2.7.7.1, 2.7.7.18 | - | -
Ni2+ exchange | nickel <-> | extracellular | - | - | -
Carbon monoxide exchange | Carbon monoxide -> | extracellular | - | - | -
ATP maintenance requirement | ATP + H2O -> ADP + H+ + Phosphate | cytosol | 3.6.1.15, 3.6.1.3, 3.6.1.5 | - | -
nitrite Reductase NADH | 5 H+ + 3 Nicotinamide adenine dinucleotide - reduced + Nitrite -> 2 H2O + 3 Nicotinamide adenine dinucleotide + Ammonium | cytosol | 1.7.1.15, 1.7.1.4 | - | -
nitrite Reductase NADPH | 5 H+ + 3 Nicotinamide adenine dinucleotide phosphate - reduced + Nitrite -> 2 H2O + 3 Nicotinamide adenine dinucleotide phosphate + Ammonium | cytosol | 1.7.1.4 | - | -
glutathione oxidoreductase | Oxidized glutathione + H+ + Nicotinamide adenine dinucleotide phosphate - reduced <-> 2 Reduced glutathione + Nicotinamide adenine dinucleotide phosphate | cytosol | 1.8.1.7 | - | -
3-isopropylmalate dehydratase | 3-Carboxy-2-hydroxy-4-methylpentanoate <-> 2-Isopropylmaleate + H2O | cytosol | 4.2.1.33 | - | -
acid phosphatase FMN | FMN + H2O -> Phosphate + Riboflavin | cytosol | - | - | -
Riboflavin exchange | Riboflavin -> | extracellular | - | - | -
3-isopropylmalate dehydrogenase | 3-Carboxy-2-hydroxy-4-methylpentanoate + Nicotinamide adenine dinucleotide -> 3-Carboxy-4-methyl-2-oxopentanoate + H+ + Nicotinamide adenine dinucleotide - reduced | cytosol | 1.1.1.85 | - | -
2-Oxo-4-methyl-3-carboxypentanoate decarboxylation | 3-Carboxy-4-methyl-2-oxopentanoate + H+ -> 4-Methyl-2-oxopentanoate + CO2 | cytosol | 1.1.1.85 | - | -
_cobaltochelatase | ATP + Co2+ + H2O + Hydrogenobyrinate a c diamide -> ADP + Cob II yrinate a c diamide + 2 H+ + Phosphate | cytosol | 6.6.1.2 | - | -
dCMP deaminase | dCMP + H+ + H2O <-> dUMP + Ammonium | cytosol | 3.5.4.12 | - | -
Glycine betaine exchange | Glycine betaine -> | extracellular | - | - | -
Ammonia exchange | Ammonium <-> | extracellular | - | - | -
Acetate exchange | Acetate -> | extracellular | - | - | -
Cobinamide exchange | Cobinamide -> | extracellular | - | - | -
alkaline phosphatase Dihydroneopterin | 2-Amino-4-hydroxy-6- erythro-1 2 3-trihydroxypropyl dihydropteridine triphosphate + 3 H2O -> Dihydroneopterin + 2 H+ + 3 Phosphate | cytosol | 3.1.3.1 | - | -
dihydroneopterin aldolase | Dihydroneopterin -> 6-hydroxymethyl dihydropterin + Glycolaldehyde | cytosol | - | - | -
6-hydroxymethyl-dihydropterin pyrophosphokinase | 6-hydroxymethyl dihydropterin + ATP -> 6-hydroxymethyl-dihydropterin pyrophosphate + AMP + H+ | cytosol | 2.7.6.3 | - | -
dihydropteroate synthase | 4-Aminobenzoate + 6-hydroxymethyl-dihydropterin pyrophosphate -> Dihydropteroate + Diphosphate | cytosol | 2.5.1.15 | - | -
Mn2+ exchange | Mn2+ -> | extracellular | - | - | -
Trimethylamine exchange | trimethylamine -> | extracellular | - | - | -
Fe3+ exchange | Fe3+ -> | extracellular | - | - | -
K+ exchange | potassium -> | extracellular | - | - | -
cob I alamin-HBI adenosyltransferase | ATP + Cob I alamin-HBI + H+ -> Adenosylcobalamin-HBI + Inorganic triphosphate | cytosol | - | - | -
Hydrogen sulfide exchange | -> Hydrogen sulfide | extracellular | - | - | -
hexokinase D-fructose:ATP | ATP + D-Fructose -> ADP + D-Fructose 6-phosphate + H+ | cytosol | 2.7.1.1, 2.7.1.4 | - | -
Cob I alamin exchange | Cob I alamin -> | extracellular | - | - | -
inorganic diphosphatase | H2O + Diphosphate -> H+ + 2 Phosphate | cytosol | 3.6.1.1 | - | -
folate reductase | Folate + Nicotinamide adenine dinucleotide phosphate - reduced -> 7 8-Dihydrofolate + Nicotinamide adenine dinucleotide phosphate | cytosol | 1.5.1.3 | - | -
Cadmium exchange | Cadmium -> | extracellular | - | - | -
Folate exchange | Folate -> | extracellular | - | - | -
Cytosine deaminase | Cytosine + H+ + H2O -> Ammonium + Uracil | cytosol | 3.5.4.1 | - | -
deoxyuridine phosphorylase | Deoxyuridine + Phosphate <-> 2-Deoxy-D-ribose 1-phosphate + Uracil | cytosol | 2.4.2.1, 2.4.2.2, 2.4.2.3 | - | -
thymidine phosphorylase | Phosphate + Thymidine <-> 2-Deoxy-D-ribose 1-phosphate + Thymine | cytosol | 2.4.2.2, 2.4.2.4 | - | -
Glycine exchange | Glycine -> | extracellular | - | - | -
L-Valine exchange | L-Valine -> | extracellular | - | - | -
thymidine kinase ATP:thymidine | ATP + Thymidine -> ADP + dTMP + H+ | cytosol | 2.7.1.145, 2.7.1.21 | - | -
Indole-3-acetate exchange | Indole-3-acetate -> | extracellular | - | - | -
Calcium exchange | Calcium -> | extracellular | - | - | -
Glycerol exchange | Glycerol -> | extracellular | - | - | -
NAD kinase | ATP + Nicotinamide adenine dinucleotide -> ADP + H+ + Nicotinamide adenine dinucleotide phosphate | cytosol | 2.7.1.23 | - | -
adenylate kinase | AMP + ATP <-> 2 ADP | cytosol | 2.7.4.3 | - | -
adentylate kinase GTP | AMP + GTP <-> ADP + GDP | cytosol | 2.7.4.10, 2.7.4.4 | - | -
Sodium exchange | Sodium <-> | extracellular | - | - | -
Pyruvate exchange | Pyruvate <-> | extracellular | - | - | -
Biotin exchange | Biotin -> | extracellular | - | - | -
Zinc exchange | Zinc -> | extracellular | - | - | -
polyphosphate kinase | ATP + Diphosphate -> ADP + Inorganic triphosphate | cytosol | - | - | -
Propionate kinase | ADP + Propanoyl phosphate <-> ATP + Propionate n-C3:0 | cytosol | 2.7.2.15 | - | -
acetyl-CoA synthase propionate | ATP + Coenzyme A + Propionate n-C3:0 -> AMP + Propanoyl-CoA + Diphosphate | cytosol | 6.2.1.17 | - | -
4-Aminobenzoate exchange | 4-Aminobenzoate <-> | extracellular | - | - | -
R -Acetoin exchange | R -Acetoin -> | extracellular | - | - | -
L-Leucine exchange | L-Leucine -> | extracellular | - | - | -
superoxide dismutase | 2 H+ + 2 Superoxide anion -> Hydrogen peroxide + O2 | cytosol | 1.15.1.1 | - | -
D-Gluconate exchange | D-Gluconate -> | extracellular | - | - | -
H2O exchange | H2O <-> | extracellular | - | - | -
4-carboxymuconolactone decarboxylase | 2-Carboxy-2 5-dihydro-5-oxofuran-2-acetate -> 5-Oxo-4 5-dihydrofuran-2-acetate + CO2 + H+ | cytosol | 4.1.1.44 | - | -
Co2+ exchange | Co2+ <-> | extracellular | - | - | -
Citrate exchange | Citrate -> | extracellular | - | - | -
dihydropyrimidinase 5 6-dihydrouracil | 5 6-dihydrouracil + H2O -> N-Carbamoyl-beta-alanine + H+ | cytosol | 3.5.2.2 | - | -
dihydropyrimidinase dihydrothymine | 5 6-Dihydrothymine + H2O -> 3-Ureidoisobutyrate + H+ | cytosol | 3.5.2.2 | - | -
unknown riboflavin degradation product exchange | unknown riboflavin degradation product -> | extracellular | - | - | -
_catalase | 2 Hydrogen peroxide -> 2 H2O + O2 | cytosol | 1.11.1.21, 1.11.1.6 | - | -
Chloride exchange | Chloride -> | extracellular | - | - | -
GTP cyclohydrolase III | GTP + 2 H2O -> Formate + H+ + triaminopyrimidine triphosphate | cytosol | - | - | -
triaminopyrimidine triphosphate phosphomutase | triaminopyrimidine triphosphate -> 7 8-dihydronepterin 2 :3 -cyclicphosphate + H2O + Diphosphate | cytosol | - | - | -
7 8-dihydronepterin 2 :3 -cyclicphosphate hydrolase | 7 8-dihydronepterin 2 :3 -cyclicphosphate + H2O -> Dihydroneopterin monophosphate + H+ | cytosol | - | - | -
Dihydroneopterin monophosphate dephosphorylase | Dihydroneopterin monophosphate + H2O -> Dihydroneopterin + Phosphate | cytosol | 3.6.1, 3.6.1.- | - | -
triaminopyrimidine triphosphate phosphorilase | H2O + triaminopyrimidine triphosphate -> 2 5-Diamino-6-hydroxy-4- 5 -phosphoribosylamino -pyrimidine + H+ + Diphosphate | cytosol | - | - | -
2 5-diamino-6-ribosylamino-4 3H -pyrimidinone 5 -phosphate reductase | 2 5-Diamino-6-hydroxy-4- 5 -phosphoribosylamino -pyrimidine + H+ + Nicotinamide adenine dinucleotide - reduced -> 2 5-diamino-6-ribitylamino-4 3H -pyrimidinone 5 -phosphate + Nicotinamide adenine dinucleotide | cytosol | - | - | -
2 5-diamino-6-ribitylamino-4 3H -pyrimidinone 5 -phosphate deaminase | 2 5-diamino-6-ribitylamino-4 3H -pyrimidinone 5 -phosphate + H+ + H2O -> 5-Amino-6- 5 -phosphoribitylamino uracil + Ammonium | cytosol | - | - | -
pyrimidine phosphatase | 5-Amino-6- 5 -phosphoribitylamino uracil + H2O -> 4- 1-D-Ribitylamino -5-aminouracil + Phosphate | cytosol | 3.1.3.-, 3.1.3.104 | - | -
2 5-diamino-6-ribosylamino-4 3H -pyrimidinone 5 -phosphate reductase nadph | 2 5-Diamino-6-hydroxy-4- 5 -phosphoribosylamino -pyrimidine + H+ + Nicotinamide adenine dinucleotide phosphate - reduced -> 2 5-diamino-6-ribitylamino-4 3H -pyrimidinone 5 -phosphate + Nicotinamide adenine dinucleotide phosphate | cytosol | - | - | -
2-phosphoglycerate kinase | D-Glycerate 2-phosphate + ATP -> 2 3-Disphospho-D-glycerate + ADP + H+ | cytosol | 2.7.2.- | - | -
cyclic 2 3-diphosphoglycerate synthase | 2 3-Disphospho-D-glycerate + ATP + H+ -> ADP + Cyclic 2 3-bisphospho-D-glycerate + Phosphate | cytosol | 4.6.1.- | - | -
cyclic 2 3-diphosphoglycerate hydrolase | Cyclic 2 3-bisphospho-D-glycerate + H2O -> 2 3-Disphospho-D-glycerate + 2 H+ | cytosol | - | - | -
Diphosphoglycerate phosphatase | 2 3-Disphospho-D-glycerate + H2O -> 3-Phospho-D-glycerate + Phosphate | cytosol | - | - | -
tyrosyl-tRNA synthetase | ATP + tRNA Tyr + L-Tyrosine -> AMP + Diphosphate + L-Tyrosyl-tRNA Tyr | cytosol | 6.1.1.1 | - | -
nucleoside-triphosphatase ATP | ATP + H2O -> ADP + H+ + Phosphate | cytosol | 3.6.1.15, 3.6.1.3, 3.6.1.5 | - | -
Sulfite exchange | Sulfite <-> | extracellular | - | - | -
nucleoside-triphosphatase GTP | GTP + H2O -> GDP + H+ + Phosphate | cytosol | 3.6.1.15, 3.6.1.5, 3.6.5.1 | - | -
phenylacetate-CoA ligase hydroxyphenylacetate | 4-Hydroxyphenylacetate + ATP + Coenzyme A -> AMP + 4-Hydroxyphenylacetyl-CoA + Diphosphate | cytosol | 6.2.1.- | - | -
phenylacetate-CoA ligase indoleacetate | ATP + Coenzyme A + Indole-3-acetate -> AMP + S-2- indol-3-yl acetyl-CoA + Diphosphate | cytosol | - | - | -
homoserine kinase | ATP + L-Homoserine -> ADP + H+ + O-Phospho-L-homoserine | cytosol | 2.7.1.39 | - | -
threonine synthase | H2O + O-Phospho-L-homoserine -> Phosphate + L-Threonine | cytosol | 4.2.3.1 | - | -
threonine-phosphate synthase | ATP + L-Threonine -> ADP + H+ + L-Threonine O-3-phosphate | cytosol | - | - | -
threonine-phosphate decarboxylase | H+ + L-Threonine O-3-phosphate -> D-1-Aminopropan-2-ol O-phosphate + CO2 | cytosol | - | - | -
Threonyl-tRNA synthetase | ATP + L-Threonine + tRNA Thr -> AMP + Diphosphate + L-Threonyl-tRNA Thr | cytosol | 6.1.1.3 | - | -
R -Pantothenate exchange | R -Pantothenate -> | extracellular | - | - | -
cob I alamin degradation | Cob I alamin -> Cobinamide + unknown degradation product of cbl1 for adocbl-HBI synthesis | cytosol | - | - | -
Dimethylamine exchange | dimethylamine -> | extracellular | - | - | -
Molybdate exchange | Molybdate -> | extracellular | - | - | -
L-Glutamate exchange | L-Glutamate -> | extracellular | - | - | -
H+ exchange | H+ <-> | extracellular | - | - | -
phenylacetate-CoA ligase | ATP + Coenzyme A + Phenylacetic acid -> AMP + Phenylacetyl-CoA + Diphosphate | cytosol | 6.2.1.30 | - | -
mannose-1-phosphate guanylyltransferase GDP reversible | GDP + H+ + D-Mannose 1-phosphate <-> GDP-D-mannose + Phosphate | cytosol | - | - | -
GDP-D-mannose dehydratase | GDP-D-mannose -> GDP-4-dehydro-6-deoxy-D-mannose + H2O | cytosol | 4.2.1.47 | - | -
GDP-4-dehydro-6-deoxy-D-mannose epimerase | GDP-4-dehydro-6-deoxy-D-mannose -> GDP-4-oxo-L-fucose | cytosol | 5 | - | -
GDP-4-oxo-L-fucose reductase | GDP-4-oxo-L-fucose + H+ + Nicotinamide adenine dinucleotide phosphate - reduced -> GDP-L-fucose + Nicotinamide adenine dinucleotide phosphate | cytosol | 1.1.1.271 | - | -
adenylate cyclase | ATP -> cAMP + Diphosphate | cytosol | 4.6.1.1 | - | -
orotidine-5 -phosphate decarboxylase | H+ + Orotidine 5 -phosphate -> CO2 + UMP | cytosol | 4.1.1.23 | - | -
UMP kinase | ATP + UMP <-> ADP + UDP | cytosol | 2.7.4.14, 2.7.4.22, 2.7.4.4 | - | -
uridylate kinase UMP | ATP + UMP -> ADP + UDP | cytosol | - | - | -
Cob I alamin-HBI exchange | Cob I alamin-HBI -> | extracellular | - | - | -
Cu2+ exchange | Cu2+ -> | extracellular | - | - | -
Isoleucyl-tRNA synthetase | ATP + L-Isoleucine + tRNA Ile -> AMP + L-Isoleucyl-tRNA Ile + Diphosphate | cytosol | 6.1.1.5 | - | -
2-phospho-L-lactate synthase | GTP + L-Lactate -> 2-phospho-L-lactate + GDP + H+ | cytosol | - | - | -
LPPG synthetase | 2-phospho-L-lactate + GTP + H+ -> lactyl- 2 -diphospho- 5 -guanosine + Diphosphate | cytosol | 2.7.7.68 | - | -
L-Proline exchange | L-Proline -> | extracellular | - | - | -
S -2-Acetolactate exchange | S -2-Acetolactate -> | extracellular | - | - | -
L-Lysine exchange | L-Lysine -> | extracellular | - | - | -
Valyl-tRNA synthetase | ATP + tRNA Val + L-Valine -> AMP + Diphosphate + L-Valyl-tRNA Val | cytosol | 6.1.1.9 | - | -
Thiosulfate exchange | Thiosulfate -> | extracellular | - | - | -
Urea exchange | Urea -> | extracellular | - | - | -
D-Glyceraldehyde exchange | D-Glyceraldehyde -> | extracellular | - | - | -
Sulfate exchange | Sulfate -> | extracellular | - | - | -
Sulfur exchange | Sulfur -> | extracellular | - | - | -
dihydroxy-acid dehydratase 2 3-dihydroxy-3-methylbutanoate | R -2 3-Dihydroxy-3-methylbutanoate -> 3-Methyl-2-oxobutanoate + H2O | cytosol | 4.2.1.9 | - | -
Phenylalanyl-tRNA synthetase | ATP + L-Phenylalanine + tRNA Phe -> AMP + L-Phenylalanyl-tRNA Phe + Diphosphate | cytosol | 6.1.1.20 | - | -
Phosphoglycolate phosphatase | 2-Phosphoglycolate + H2O -> Glycolate + Phosphate | cytosol | 3.1.3.18 | - | -
Glycolaldehyde exchange | Glycolaldehyde -> | extracellular | - | - | -
methanol exchange | Methanol -> | extracellular | - | - | -
CO2 exchange | CO2 <-> | extracellular | - | - | -
L-Cysteine exchange | L-Cysteine <-> | extracellular | - | - | -
nucleoside-diphosphate kinase ATP:IDP | ATP + IDP <-> ADP + ITP | cytosol | 2.7.4.6 | - | -
adentylate kinase ITP | AMP + ITP <-> ADP + IDP | cytosol | - | - | -